RHEA:51028: 2 3-(7-chloroindol-3-yl)-2-iminopropanoate + H2O2 = 7-chloroindole-3-pyruvate imine dimer + 2 H2O

Left side:
- 2 x 3-(7-chloroindol-3-yl)-2-iminopropanoate [2-iminio-3-(7-chloroindol-3-yl)propionate]: CHEBI:59194; formula C11H9ClN2O2, charge 0; SMILES [NH2+]=C(Cc1c[nH]c2c(Cl)cccc12)C(=O)[O-]
- H2O2 [hydrogen peroxide]: CHEBI:16240; formula H2O2, charge 0; SMILES OO
Right side:
- 7-chloroindole-3-pyruvate imine dimer [3,4-bis(7-chloroindol-3-yl)-2,5-diiminiohexanedioate]: CHEBI:133929; formula C22H16Cl2N4O4, charge 0; SMILES [NH2+]=C(C(=O)[O-])C(c1c[nH]c2c(Cl)cccc12)C(C(=[NH2+])C(=O)[O-])c1c[nH]c2c(Cl)cccc12
- 2 x H2O [water]: CHEBI:15377; formula H2O, charge 0; SMILES O
Reaction SMILES (left to right): [NH2+]=C(CC1=CNC2=C1C=CC=C2Cl)C(=O)[O-].[NH2+]=C(CC1=CNC2=C1C=CC=C2Cl)C(=O)[O-].[H]OO[H]>>[NH2+]=C(C(=O)[O-])C(C1=CNC2=C(Cl)C=CC=C12)C(C(=[NH2+])C(=O)[O-])C1=CNC2=C1C=CC=C2Cl.[H]O[H].[H]O[H]
Status: preliminary, chemically balanced.
Comment: The compound 7-chloroindole-3-pyruvate imine dimer has not been definitely verified. RHEA:51028 part of RHEA:27393.

Literature: PMID:25837855, PMID:16313168, PMID:16417354
